Smallbone2013 - Yeast metabolic model with modular rate law (BioModels BIOMD0000000472): Terpenoid backbone biosynthesis
Organism: Saccharomyces cerevisiae S288C
7 reactions.
The model assigns no subsystems; reactions are grouped by the KEGG pathway of their KEGG reaction, so a group may be only a fragment of its pathway.

reaction | equation | compartment | EC | gene rule | PMID
r_0559: hydroxymethylglutaryl CoA synthase | acetoacetyl-CoA + acetyl-CoA <=> 3-hydroxy-3-methylglutaryl-CoA + CoA | cell | - | - | -
r_0558: hydroxymethylglutaryl CoA reductase | 3-hydroxy-3-methylglutaryl-CoA + 2 NADPH <=> (R)-mevalonate + CoA + 2 NADP(+) | cell | - | - | -
r_0904: phosphomevalonate kinase | (R)-5-phosphomevalonic acid + ATP <=> (R)-5-diphosphomevalonic acid + ADP | cell | - | - | -
r_0739: mevalonate pyrophoshate decarboxylase | (R)-5-diphosphomevalonic acid + ATP <=> ADP + CO2 + isopentenyl diphosphate + phosphate | cell | - | - | -
r_0355: dimethylallyltranstransferase | isopentenyl diphosphate + prenyl diphosphate <=> diphosphate + geranyl diphosphate | cell | - | - | -
r_0462: geranyltranstransferase | geranyl diphosphate + isopentenyl diphosphate <=> farnesyl diphosphate + diphosphate | cell | - | - | -
r_0667: isopentenyl-diphosphate D-isomerase | isopentenyl diphosphate <=> prenyl diphosphate | cell | - | - | -